Pathway figure: Expression of a Hydroxycinnamoyl-CoA Shikimate/Quinate Hydroxycinnamoyl Transferase 4 Gene from Zoysia japonica (ZjHCT4) Causes Excessive Elongation and Lignin Composition Changes in Agrostis stolonifera
Paper: Expression of a Hydroxycinnamoyl-CoA Shikimate/Quinate Hydroxycinnamoyl Transferase 4 Gene from Zoysia japonica (ZjHCT4) Causes Excessive Elongation and Lignin Composition Changes in Agrostis stolonifera. Di Dong, et al. Int J Mol Sci. 2022 Aug;23(16):9500. PMC9408870, F1

Caption: HCT participates in the lignin synthesis pathway [,,]. PAL, phenylalanine ammonia-lyase; C4H, cinnamate 4-hydroxylase; 4CL, 4-hydroxycinnamate CoA ligase; C3H, coumarate 3-hydroxylase; CSE, caffeoyl shikimate esterase; CCoAOMT, caffeoyl-CoA O-methyltransferase; F5H, ferulate-5-hydroxylase; COMT, caffeicacid/5-hydroxy coniferaldehyde O-methyltransferase; CCR, cinnamoyl CoA reductase; CAD, cinnamyl alcohol dehydrogenase; POD, peroxidase.
